PHS metabolic pathway
Phytosphingosine degradation pathway includes fatty acid α-oxidation reactions in the endoplasmic reticulum. Takuya Kitamura, et al. Proc Natl Acad Sci U S A. 2017 Mar 28;114(13):E2616-E2623. PMC5380038, F6

PHS metabolic pathway. PHS is metabolized to either complex sphingolipids as an LCB component or to glycerolipids as a FA component via the PHS degradation pathway. In the degradation pathway, PHS is phosphorylated to PHS 1-phosphate by the SPH kinase SPHK2, cleaved to 2-OH C16:0-CHO by the SPH 1-phosphate lyase SPGL1, oxidized to 2-OH C16:0-COOH by the FALDH ALDH3A2, and converted to 2-OH C16:0-CoA by ACSs. Most of the generated 2-OH C16:0-CoAs are subjected to C1 removal by 2-OH acyl-CoA lyases (mainly by HACL2 and partly by HACL1), producing C15:0-CHO. Some 2-OH C16:0-CoAs are incorporated into sphingolipids as a FA moiety. C15:0-CHO is oxidized to C15:0-COOH by the FALDH ALDH3A2, converted to C15:0-CoA by ACSs, and incorporated into glycerolipids.

Candidate Homo sapiens genes, from OCR of the figure and alias matching: SPHK2, SGPL1, ALDH3A2, HACL1
